A glycan

## Properties
* Mass: 504.4
* Composition: (Glc)3

Name of this glycan: (Glc)3
KEGG glycan G09354

## Cross-references
* CCSD
* GlyTouCan: G96648KQ
* JCGGDB: JCGG-STR014666
